Glycolysis in Persephonella marina (strain DSM 14350 / EX-H1)

Class: Carbohydrate degradation

Sub-pathway: D-glyceraldehyde 3-phosphate and glycerone phosphate from D-glucose
Step 3 of 4: ATP-dependent 6-phosphofructokinase, gene pfkA (PERMA_1298), UniProt C0QQX4, EC 2.7.1.11
  beta-D-fructose 6-phosphate + ATP = beta-D-fructose 1,6-bisphosphate + ADP + H(+) [RHEA:16109]
  Cofactors: Mg(2+)
  Regulation: Allosterically activated by ADP and other diphosphonucleosides, and allosterically inhibited by phosphoenolpyruvate.
  Location: Cytoplasm
  Function: Catalyzes the phosphorylation of D-fructose 6-phosphate to fructose 1,6-bisphosphate by ATP, the first committing step of glycolysis.
  Evidence for the pathway: by sequence model

Sub-pathway: pyruvate from D-glyceraldehyde 3-phosphate
Step 4 of 5: Enolase, gene eno (PERMA_1636), UniProt C0QRV6, EC 4.2.1.11
  (2R)-2-phosphoglycerate = phosphoenolpyruvate + H2O [RHEA:10164]
  Cofactors: Mg(2+)
  Location: Cytoplasm. Secreted. Cell surface
  Evidence for the pathway: by sequence model
